Taf11 (MGI:MGI:1916026)
GO-CAM causal activity model. Organism: Mus musculus.

Annotated activities:
- Taf11 has DNA binding [direct assay: PMID 18722179]
Other statements:
- Taf11 (located in nucleus) [direct assay: PMID 18722179]
- Taf11 (part of transcription factor TFIID complex) [sequence orthology: PMID 14580349]